EC 2.5.1.106: tryprostatin B synthase (BRENDA) (part 1 of 2)
Reaction: dimethylallyl diphosphate + brevianamide F = diphosphate + tryprostatin B
Class: Transferases > Transferring alkyl or aryl groups, other than methyl groups > Transferring alkyl or aryl groups, other than methyl groups (only sub-subclass identified to date)
Synonyms: brevianamide F prenyltransferase, cyclic dipeptide C2-prenyltransferase FtmPT1, FtmPT1, indole prenyltransferase, tryprostatin B synthase
BRENDA pathways: fumitremorgin biosynthesis
MetaCyc pathways: fumitremorgin C biosynthesis; malbrancheamide biosynthesis

Wollinsky, B.; Ludwig, L.; Hamacher, A.; Yu, X.; Kassack, M.U.; Li, S.M. Prenylation at the indole ring leads to a significant increase of cytotoxicity of tryptophan-containing cyclic dipeptides (2012), Bioorg. Med. Chem. Lett., 22, 3866-3869.
Organisms: Aspergillus fumigatus, Aspergillus fumigatus Af293
Protein: ftmB (Q4WAW7) [Aspergillus fumigatus, Aspergillus fumigatus Af293]
Substrates and products: dimethylallyl diphosphate + cyclo-(D-Trp-D-Ala) -> diphosphate + cyclo-(D-2-dimethylallyl-Trp-D-Ala) (product yield 8.3%) [Aspergillus fumigatus, Aspergillus fumigatus Af293]; dimethylallyl diphosphate + cyclo-(D-Trp-D-Pro) -> diphosphate + cyclo-(2-dimethylallyl-D-Trp-D-Pro) (product yield 27.4%) [Aspergillus fumigatus, Aspergillus fumigatus Af293]; dimethylallyl diphosphate + cyclo-(D-Trp-L-Ala) -> diphosphate + cyclo-(D-2-dimethylallyl-Trp-L-Ala) (product yield 46.4%) [Aspergillus fumigatus, Aspergillus fumigatus Af293]; dimethylallyl diphosphate + cyclo-(D-Trp-L-Pro) -> diphosphate + cyclo-(2-dimethylallyl-D-Trp-L-Pro) (product yield 43.4%) [Aspergillus fumigatus, Aspergillus fumigatus Af293]; dimethylallyl diphosphate + cyclo-(D-Trp-L-Pro) -> diphosphate + cyclo-(D-2-dimethylallyl-Trp-L-Pro) (product yield 82.3%) [Aspergillus fumigatus, Aspergillus fumigatus Af293]; dimethylallyl diphosphate + cyclo-(L-Trp-D-Ala) -> diphosphate + cyclo-(L-2-dimethylallyl-Trp-D-Ala) (product yield 43.9%) [Aspergillus fumigatus]; dimethylallyl diphosphate + cyclo-(L-Trp-D-Pro) -> diphosphate + cyclo-(L-2-dimethylallyl-Trp-D-Pro) (product yield 75.7%) [Aspergillus fumigatus]; dimethylallyl diphosphate + cyclo-(L-Trp-Gly) -> diphosphate + cyclo-(L-2-dimethylallyl-Trp-Gly) (product yield 57.0%) [Aspergillus fumigatus]; dimethylallyl diphosphate + cyclo-(L-Trp-L-Ala) -> diphosphate + cyclo-(L-2-dimethylallyl-Trp-L-Ala) (product yield 53.5%) [Aspergillus fumigatus]; dimethylallyl diphosphate + cyclo-(L-Trp-L-His) -> diphosphate + cyclo-(L-2-dimethylallyl-Trp-L-His) (product yield 68.1%) [Aspergillus fumigatus]; dimethylallyl diphosphate + cyclo-(L-Trp-L-Leu) -> diphosphate + cyclo-(D-2-dimethylallyl-Trp-L-Leu) (product yield 70.9%) [Aspergillus fumigatus]; dimethylallyl diphosphate + cyclo-(L-Trp-L-Phe) -> diphosphate + cyclo-(L-2-dimethylallyl-Trp-L-Phe) (product yield 39.3%) [Aspergillus fumigatus]; dimethylallyl diphosphate + cyclo-(L-Trp-L-Trp) -> diphosphate + cyclo-(L-2-dimethylallyl-Trp-L-Trp) (product yield 67.0%) [Aspergillus fumigatus]; dimethylallyl diphosphate + cyclo-(L-Trp-L-Tyr) -> diphosphate + cyclo-(L-2-dimethylallyl-Trp-L-Tyr) (product yield 72.4%) [Aspergillus fumigatus]
Application: medicine (enzyme converts tryptophan-containing cyclic dipeptides to their C2-regularly prenylated derivatives. In human leukemia K562 and ovarian cancer A2780 sens and A2780 CisR cell lines, prenylation at C2 leads to a significant increase of the cytotoxicity of the tested cyclic dipeptides in all the 14 cases) [Aspergillus fumigatus]

Jost, M.; Zocher, G.; Tarcz, S.; Matuschek, M.; Xie, X.; Li, S.M.; Stehle, T. Structure-function analysis of an enzymatic prenyl transfer reaction identifies a reaction chamber with modifiable specificity (2010), J. Am. Chem. Soc., 132, 17849-17858.
Organisms: Aspergillus fumigatus, Aspergillus fumigatus Af293
Protein: ftmB (Q4WAW7) [Aspergillus fumigatus, Aspergillus fumigatus Af293]
Substrates and products: dimethylallyl diphosphate + brevianamide F -> diphosphate + tryprostatin B (product: mutant G115T catalyzes the formation of a different product that carries a reverse prenyl moiety at the C-3 of the indole nucleus) [Aspergillus fumigatus, Aspergillus fumigatus Af293]; the reaction is most likely initiated by hydrolysis of the phosphoric acid ester bond to form the dimethylallylic cation and a diphosphate group. The resulting carbocation would be stabilized from two sides by cation-pi interactions with aromatic ring systems, one from the substrate brevianamide F and one from the side chain of Y382. The stabilized cation can then undergo a nucleophilic attack from an aromatic nucleus such as that of the indole. The reactivity of the indole is likely enhanced by a hydrogen bond from its N-1 nitrogen to the side chain carboxylate of E102 [Aspergillus fumigatus, Aspergillus fumigatus Af293]
Variants: E102Q (mutation reduces the production of tryprostatin B to undetectable amounts) [Aspergillus fumigatus]; G115A (no change in prenylation position of product) [Aspergillus fumigatus]; G115I (complete loss of activity) [Aspergillus fumigatus]; G115L (formation of tryprostatin B is abolished, formation of a new product occurs) [Aspergillus fumigatus]; G115T (0.4% of wild-type activity in formation of trytrostatin B. Mutant catalyzes the formation of a different product that carries a reverse prenyl moiety at the C-3 of the indole nucleus) [Aspergillus fumigatus]; H279F (70% of wild-type activity) [Aspergillus fumigatus]
Crystal structure: crystal structures of unliganded enzyme FtmPT1 to 2.5 A resolution as well as of a ternary complex of FtmPT1 bound to brevianamide F and an analogue of its isoprenoid substrate dimethylallyl diphosphate. FtmPT1 assumes a rare alpha/beta-barrel fold, consisting of 10 circularly arranged -strands surrounded by alpha-helices. Catalysis is performed in a hydrophobic reaction chamber at the center of the barrel [Aspergillus fumigatus]

Zou, H.; Zheng, X.; Li, S.M. Substrate promiscuity of the cyclic dipeptide prenyltransferases from Aspergillus fumigatus (2009), J. Nat. Prod., 72, 44-52.
Organisms: Aspergillus fumigatus, Aspergillus fumigatus Af293
Protein: ftmB (Q4WAW7) [Aspergillus fumigatus, Aspergillus fumigatus Af293]
Substrates and products: dimethylallyl diphosphate + brevianamide F -> diphosphate + tryprostatin B [Aspergillus fumigatus, Aspergillus fumigatus Af293]; dimethylallyl diphosphate + DL-4-methyl-tryptophan -> diphosphate + DL-1-(3'-dimethylallyl)-4-methyl-tryptophan (product: conversion rate 7.3%) [Aspergillus fumigatus, Aspergillus fumigatus Af293]; dimethylallyl diphosphate + DL-6-fluoro-tryptophan -> diphosphate + DL-1-(3'-dimethylallyl)-6-fluoro-tryptophan (product: conversion rate 21%) [Aspergillus fumigatus, Aspergillus fumigatus Af293]; dimethylallyl diphosphate + DL-6-methyl-tryptophan -> diphosphate + DL-1-(3'-dimethylallyl)-6-methyl-tryptophan (product: conversion rate 36.3%) [Aspergillus fumigatus, Aspergillus fumigatus Af293]; dimethylallyl diphosphate + DL-7-methyl-tryptophan -> diphosphate + DL-1-(3'-dimethylallyl)-7-methyl-tryptophan (product: conversion rate 24.3%) [Aspergillus fumigatus]; dimethylallyl diphosphate + L-Nalpha-methyl-tryptophan -> diphosphate + L-1-(3'-dimethylallyl)-Nalpha-methyl-tryptophan (product: conversion rate 11.1%) [Aspergillus fumigatus]; dimethylallyl diphosphate + L-tryptophan -> diphosphate + L-1-(3'-dimethylallyl)-tryptophan (product: conversion rate 37.8%) [Aspergillus fumigatus]; in comparison to cyclic dipeptides, which are prenylated in a regular manner by FtmPT1 at C-2, tryptophan and its simple derivatives are prenylated reversely at N-1 [Aspergillus fumigatus, Aspergillus fumigatus Af293]

Grundmann, A.; Li, S.M. Overproduction, purification and characterization of FtmPT1, a brevianamide F prenyltransferase from Aspergillus fumigatus (2005), Microbiology, 151, 2199-2207.
Organisms: Aspergillus fumigatus, Aspergillus fumigatus Af293
Protein: ftmB (Q4WAW7) [Aspergillus fumigatus, Aspergillus fumigatus Af293]
Substrates and products: dimethylallyl diphosphate + brevianamide F -> diphosphate + tryprostatin B (catalyzes the prenylation of cyclo-L-Trp-L-Pro , i.e.brevianamide F, at the C-2 position of the indole nucleus) [Aspergillus fumigatus, Aspergillus fumigatus Af293]; dimethylallyl diphosphate + cyclo-(D-Trp-L-Pro) -> diphosphate + cyclo-(D-2-dimethylallyl-Trp-L-Pro) (32.6% of the activity with brevianamide F) [Aspergillus fumigatus, Aspergillus fumigatus Af293]; dimethylallyl diphosphate + cyclo-(L-Trp-Gly) -> diphosphate + cyclo-(L-2-dimethylallyl-Trp-Gly) (4.7% of the activity with brevianamide F) [Aspergillus fumigatus, Aspergillus fumigatus Af293]; dimethylallyl diphosphate + cyclo-(L-Trp-L-Leu) -> diphosphate + cyclo-(D-2-dimethylallyl-Trp-L-Leu) (21.9% of the activity with brevianamide F) [Aspergillus fumigatus, Aspergillus fumigatus Af293]; dimethylallyl diphosphate + cyclo-(L-Trp-L-Phe) -> diphosphate + cyclo-(L-2-dimethylallyl-Trp-L-Phe) (3.4% of the activity with brevianamide F) [Aspergillus fumigatus]; dimethylallyl diphosphate + cyclo-(L-Trp-L-Trp) -> diphosphate + cyclo-(L-2-dimethylallyl-Trp-L-Trp) (6.4% of the activity with brevianamide F) [Aspergillus fumigatus]; dimethylallyl diphosphate + cyclo-(L-Trp-L-Tyr) -> diphosphate + cyclo-(L-2-dimethylallyl-Trp-L-Tyr) (5.0% of the activity with brevianamide F) [Aspergillus fumigatus]; enzyme shows a high substrate specificity towards dimethylallyl diphosphate, but accepts different tryptophan-containing cyclic dipeptides. No substrates: isopentenyl diphosphate or geranyl diphosphate [Aspergillus fumigatus, Aspergillus fumigatus Af293]
Metals and ions: Ca2+ (at 2-5 mM, slight activation) [Aspergillus fumigatus]; Mg2+ (at 2-5 mM, slight activation. Inhibitory above 10 mM) [Aspergillus fumigatus]
Inhibitors (-): Mg2+ (at 2-5 mM, slight activation. Inhibitory above 10 mM) [Aspergillus fumigatus]; Mn2+ (inhibitory above 5 mM) [Aspergillus fumigatus]; not inhibitory: EDTA up to 5 mM [Aspergillus fumigatus]; Zn2+ (inhibitory above 5 mM) [Aspergillus fumigatus]
KM: 0.055 mM for brevianamide F (pH 7.5, 30°C) [Aspergillus fumigatus]; 0.074 mM for dimethylallyl diphosphate (pH 7.5, 30°C) [Aspergillus fumigatus]
kcat: 5.57 s-1 for brevianamide F (pH 7.5, 30°C) [Aspergillus fumigatus]
Subunits: monomer (1 * 49000, SDS-PAGE, 1 * 53400, calculated) [Aspergillus fumigatus]
Molecular weight: 49000 Da (1 * 49000, SDS-PAGE, 1 * 53400, calculated) [Aspergillus fumigatus]; 53400 Da (1 * 49000, SDS-PAGE, 1 * 53400, calculated) [Aspergillus fumigatus]; 66000 Da (gel filtration) [Aspergillus fumigatus]
Cloning: expression in Escherichia coli [Aspergillus fumigatus]
Names used: FtmPT1 [Aspergillus fumigatus]

Wollinsky, B.; Ludwig, L.; Xie, X.; Li, S.M. Breaking the regioselectivity of indole prenyltransferases: identification of regular C3-prenylated hexahydropyrrolo[2,3-b]indoles as side products of the regular C2-prenyltransferase FtmPT1 (2012), Org. Biomol. Chem., 10, 9262-9270.
Organisms: Aspergillus fumigatus, Aspergillus fumigatus Af293
Protein: ftmB (Q4WAW7) [Aspergillus fumigatus, Aspergillus fumigatus Af293]
Substrates and products: dimethylallyl diphosphate + brevianamide F -> diphosphate + tryprostatin B (i.e. cyclo-(L-Trp-L-Pro); product: 82.3% yield of C2-prenylated product, plus 0.7% C3-prenylated product) [Aspergillus fumigatus, Aspergillus fumigatus Af293]; dimethylallyl diphosphate + cyclo-(D-Trp-D-Pro) -> diphosphate + cyclo-(D-2-dimethylallyl-Trp-D-Pro) (43.4% yield of C2-prenylated product, plus 11.8% C3-prenylated product) [Aspergillus fumigatus, Aspergillus fumigatus Af293]; dimethylallyl diphosphate + cyclo-(D-Trp-L-Ala) -> diphosphate + cyclo-(D-2-dimethylallyl-Trp-L-Ala) (46.4% yield of C2-prenylated product, plus 11.6% C3-prenylated product) [Aspergillus fumigatus, Aspergillus fumigatus Af293]; dimethylallyl diphosphate + cyclo-(L-Trp-D-Ala) -> diphosphate + cyclo-(L-2-dimethylallyl-Trp-D-Ala) (43.9% yield of C2-prenylated product, plus 12.1% C3-prenylated product) [Aspergillus fumigatus, Aspergillus fumigatus Af293]; dimethylallyl diphosphate + cyclo-(L-Trp-Gly) -> diphosphate + cyclo-(L-2-dimethylallyl-Trp-Gly) (57% yield of C2-prenylated product, plus 18.6% C3-prenylated product) [Aspergillus fumigatus]; dimethylallyl diphosphate + cyclo-(L-Trp-L-Ala) -> diphosphate + cyclo-(L-2-dimethylallyl-Trp-L-Ala) (53.5% yield of C2-prenylated product, plus 12.7% C3-prenylated product) [Aspergillus fumigatus]; dimethylallyl diphosphate + cyclo-(L-Trp-L-His) -> diphosphate + cyclo-(L-2-dimethylallyl-Trp-L-His) (68.1% yield of C2-prenylated product, plus 6.8% C3-prenylated product) [Aspergillus fumigatus]; dimethylallyl diphosphate + cyclo-(L-Trp-L-Tyr) -> diphosphate + cyclo-(L-2-dimethylallyl-Trp-L-Tyr) (72.4% yield of C2-prenylated product, plus 1.1% C3-prenylated product) [Aspergillus fumigatus]; enzyme catalyzes also regular C3-prenylation as side reaction. Prenylation products at C2 and C3 are independently formed during the enzyme reaction. Both C2- and C3-prenylations may begin simultaneously with the attack of the electron-rich indole ring at C2 and C33 to C1' of the dimethylallyl cation. Their ratio would be dependent on the position of a given aromatic substrate and accordingly the distance of C2 to C1' as well as C3 to C1' [Aspergillus fumigatus, Aspergillus fumigatus Af293]
KM: 0.14 mM for cyclo-(D-Trp-D-Pro) (pH 7.5, 37°C, prenylation at C2) [Aspergillus fumigatus]; 0.14 mM for cyclo-(D-Trp-L-Ala) (pH 7.5, 37°C, prenylation at C3) [Aspergillus fumigatus]; 0.16 mM for brevianamide F (pH 7.5, 37°C, prenylation at C2) [Aspergillus fumigatus]; 0.27 mM for cyclo-(L-Trp-L-Tyr) (pH 7.5, 37°C, prenylation at C2) [Aspergillus fumigatus]; 0.37 mM for cyclo-(L-Trp-L-Tyr) (pH 7.5, 37°C, prenylation at C3) [Aspergillus fumigatus]; 0.39 mM for cyclo-(D-Trp-L-Ala) (pH 7.5, 37°C, prenylation at C2) [Aspergillus fumigatus]; 0.41 mM for cyclo-(L-Trp-D-Ala) (pH 7.5, 37°C, prenylation at C2) [Aspergillus fumigatus]; 0.45 mM for cyclo-(L-Trp-L-His) (pH 7.5, 37°C, prenylation at C2) [Aspergillus fumigatus]; 0.48 mM for cyclo-(L-Trp-L-Ala) (pH 7.5, 37°C, prenylation at C3) [Aspergillus fumigatus]; 0.54 mM for cyclo-(L-Trp-L-Ala) (pH 7.5, 37°C, prenylation at C2) [Aspergillus fumigatus]; 0.69 mM for cyclo-(L-Trp-Gly) (pH 7.5, 37°C, prenylation at C3) [Aspergillus fumigatus]; 0.77 mM for cyclo-(L-Trp-Gly) (pH 7.5, 37°C, prenylation at C2) [Aspergillus fumigatus]
kcat: 0.06 s-1 for cyclo-(D-Trp-L-Ala) (pH 7.5, 37°C, prenylation at C3) [Aspergillus fumigatus]; 0.09 s-1 for cyclo-(L-Trp-L-Tyr) (pH 7.5, 37°C, prenylation at C3) [Aspergillus fumigatus]; 0.13 s-1 for cyclo-(L-Trp-L-Ala) (pH 7.5, 37°C, prenylation at C3) [Aspergillus fumigatus]; 0.24 s-1 for cyclo-(D-Trp-L-Ala) (pH 7.5, 37°C, prenylation at C2) [Aspergillus fumigatus]; 0.31 s-1 for cyclo-(D-Trp-D-Pro) (pH 7.5, 37°C, prenylation at C2) [Aspergillus fumigatus]; 0.71 s-1 for cyclo-(L-Trp-D-Ala) (pH 7.5, 37°C, prenylation at C2) [Aspergillus fumigatus]; 1.47 s-1 for cyclo-(L-Trp-L-Ala) (pH 7.5, 37°C, prenylation at C2) [Aspergillus fumigatus]; 1.73 s-1 for cyclo-(L-Trp-L-Tyr) (pH 7.5, 37°C, prenylation at C2) [Aspergillus fumigatus]; 2.55 s-1 for cyclo-(L-Trp-Gly) (pH 7.5, 37°C, prenylation at C3) [Aspergillus fumigatus]; 3.14 s-1 for cyclo-(L-Trp-Gly) (pH 7.5, 37°C, prenylation at C2) [Aspergillus fumigatus]; 4.05 s-1 for brevianamide F (pH 7.5, 37°C, prenylation at C2) [Aspergillus fumigatus]; 21.14 s-1 for cyclo-(L-Trp-L-His) (pH 7.5, 37°C, prenylation at C2) [Aspergillus fumigatus]
kcat/KM: 0.25 mM-1 s-1 for cyclo-(L-Trp-L-Tyr) (pH 7.5, 37°C, prenylation at C3) [Aspergillus fumigatus]; 0.27 mM-1 s-1 for cyclo-(L-Trp-L-Ala) (pH 7.5, 37°C, prenylation at C3) [Aspergillus fumigatus]; 0.43 mM-1 s-1 for cyclo-(D-Trp-L-Ala) (pH 7.5, 37°C, prenylation at C3) [Aspergillus fumigatus]; 0.61 mM-1 s-1 for cyclo-(D-Trp-L-Ala) (pH 7.5, 37°C, prenylation at C2) [Aspergillus fumigatus]; 1.73 mM-1 s-1 for cyclo-(L-Trp-D-Ala) (pH 7.5, 37°C, prenylation at C2) [Aspergillus fumigatus]; 2.21 mM-1 s-1 for cyclo-(D-Trp-D-Pro) (pH 7.5, 37°C, prenylation at C2) [Aspergillus fumigatus]; 2.72 mM-1 s-1 for cyclo-(L-Trp-L-Ala) (pH 7.5, 37°C, prenylation at C2) [Aspergillus fumigatus]; 3.69 mM-1 s-1 for cyclo-(L-Trp-Gly) (pH 7.5, 37°C, prenylation at C3) [Aspergillus fumigatus]; 4.08 mM-1 s-1 for cyclo-(L-Trp-Gly) (pH 7.5, 37°C, prenylation at C2) [Aspergillus fumigatus]; 4.76 mM-1 s-1 for cyclo-(L-Trp-L-His) (pH 7.5, 37°C, prenylation at C2) [Aspergillus fumigatus]; 6.41 mM-1 s-1 for cyclo-(L-Trp-L-Tyr) (pH 7.5, 37°C, prenylation at C2) [Aspergillus fumigatus]; 25.3 mM-1 s-1 for brevianamide F (pH 7.5, 37°C, prenylation at C2) [Aspergillus fumigatus]

Chen, J.; Morita, H.; Wakimoto, T.; Mori, T.; Noguchi, H.; Abe, I. Prenylation of a nonaromatic carbon of indolylbutenone by a fungal indole prenyltransferase (2012), Org. Lett., 14, 3080-3083.
Organisms: Aspergillus fumigatus, Aspergillus fumigatus Af293
Protein: ftmB (Q4WAW7) [Aspergillus fumigatus, Aspergillus fumigatus Af293]
Substrates and products: dimethylallyl diphosphate + (E)-4-(1H-indol-3-yl)but-3-en-2-one -> diphosphate + (3E)-3-(1H-indol-3-ylmethylidene)-6-methylhept-5-en-2-one (product: 46% yield) [Aspergillus fumigatus, Aspergillus fumigatus Af293]; no substrates: 4-hydroxybenzalacetone, benzalacetone, 3-indoleacrylic acid, 4-coumaric acid, cinnamic acid [Aspergillus fumigatus, Aspergillus fumigatus Af293]
KM: 0.88 mM for (E)-4-(1H-indol-3-yl)but-3-en-2-one (pH not specified in the publication, temperature not specified in the publication) [Aspergillus fumigatus]
kcat: 0.4 s-1 for (E)-4-(1H-indol-3-yl)but-3-en-2-one (pH not specified in the publication, temperature not specified in the publication) [Aspergillus fumigatus]
Cloning: expression in Escherichia coli [Aspergillus fumigatus]

Mahmoodi, N.; Tanner, M.E. Potential rearrangements in the reaction catalyzed by the indole prenyltransferase FtmPT1 (2013), ChemBioChem, 14, 2029-2037.
Organisms: Aspergillus fumigatus
Substrates and products: dimethylallyl diphosphate + 2-methylbrevianamide F -> diphosphate + ? (i.e. cyclo-L-2-methyltryptophan-L-proline); dimethylallyl diphosphate + 5-hydroxybrevianamide F -> diphosphate + ? (i.e. cyclo-L-5-hydroxytryptophan-L-proline); dimethylallyl diphosphate + brevianamide F -> diphosphate + tryprostatin B (i.e. cyclo-L-Trp-L-Pro); dimethylallyl diphosphate + cyclo-L-2-methyltryptophan-L-proline -> diphosphate + (5aS,6aS,13aS)-6a-(3-methylbut-2-en-1-yl)-2,3,6,6a,11,11a-hexahydro-1H-pyrrolo[1'',2'':4',5']pyrazino[1',2':1,5]pyrrolo[2,3-b]indole-5,13(5aH,13aH)-dione (i.e. 2-methylbrevianamide F; product: product is a normal prenylated hexahydropyrroloindole that contains a substituent at C-3 and has cyclized. An N-1 normal prenylated product is formed as minor product); dimethylallyl diphosphate + L-tryptophan -> diphosphate + ?; dimethylallyl diphosphate + L-tryptophan -> diphosphate + (2S,3aR,8aR)-3a-(2-methylbut-3-en-2-yl)-1,2,3,3a,8,8a-hexahydropyrrolo[2,3-b]indole-2-carboxylic acid (product: 18% conversion after extended incubation, product is a hexahydropyrroloindole that results from reverse C-3 prenylation followed by ring closure); dimethylallylphosphate + cyclo-L-5-hydroxytryptophan-L-proline -> diphosphate + (3S,8aS)-3-[[5-hydroxy-4-(3-methylbut-2-en-1-yl)-2,3-dihydro-1H-indol-3-yl]methyl]hexahydropyrrolo[1,2-a]pyrazine-1,4-dione (i.e. 5-hydroxybrevianamide F; product: product is formed by normal prenylation in C-4 position); a mechanism involving a C-3 normal prenylation as the first step of the catalysis. The barrier to the Cope rearrangement can be quite low, and it can readily proceed at room temperature in these biologically relevant systems. The slowest step in this nonenzymatic reaction might be ring opening of the hexahydropyrroloindole aminal
Cloning: expressed in Escherichia coli Rosetta(DE3) pLysS cells; expression in Escherichia coli
Purification: Sepharose column chromatography, and gel filtration
Names used: FtmPT1; indole prenyltransferase

Mahmoodi, N.; Qian, Q.; Luk, L.; Tanner, M. Rearrangements in the mechanisms of the indole alkaloid prenyltransferases (2013), Pure Appl. Chem., 85, 1935-1948.
Organisms: Aspergillus fumigatus
Natural substrates and products: dimethylallyl diphosphate + brevianamide F -> diphosphate + tryprostatin B (i.e. cyclo-L-Trp-L-Pro)
Substrates and products: comparison of mechanisms of the indole alkaloid prenyltransferases. Tryprostatin B synthase catalyzes the normal C-2 prenylation of the indole ring in brevianamide F (cyclo-L-Trp-L-Pro). Mechanism includes an initial C-3 prenylation (either normal or reverse) followed by carbo cation rearrangements to give product
Names used: FtmPT1; tryprostatin B synthase

Zhou, K.; Zhao, W.; Liu, X.; Li, S. Saturation mutagenesis on Tyr205 of the cyclic dipeptide C2-prenyltransferase FtmPT1 results in mutants with strongly increased C3-prenylating activity (2016), Appl. Microbiol. Biotechnol., 100, 943-9953.
Organisms: Aspergillus fumigatus, Aspergillus fumigatus ATCC MYA-4609
Protein: ftmB (Q4WAW7) [Aspergillus fumigatus, Aspergillus fumigatus ATCC MYA-4609]
Substrates and products: dimethylallyl diphosphate + brevianamide F -> diphosphate + tryprostatin B [Aspergillus fumigatus, Aspergillus fumigatus ATCC MYA-4609]; dimethylallyl diphosphate + brevianamide F -> diphosphate + (5aS,6aR,11aR,13aS)-6a-(3-methylbut-2-en-1-yl)-2,3,6,6a,11,11a-hexahydro-1H-pyrrolo[1'',2'':4',5']pyrazino[1',2':1,5]pyrrolo[2,3-b]indole-5,13(5aH,13aH)-dione (product: product of Tyr205 mutants, no product of wild-type) [Aspergillus fumigatus, Aspergillus fumigatus ATCC MYA-4609]; dimethylallyl diphosphate + cyclo-(D-Trp-D-Pro) -> diphosphate + cyclo-(2-dimethylallyl-D-Trp-D-Pro) [Aspergillus fumigatus, Aspergillus fumigatus ATCC MYA-4609]; dimethylallyl diphosphate + cyclo-(D-Trp-L-Pro) -> diphosphate + cyclo-(2-dimethylallyl-Trp-L-Pro) [Aspergillus fumigatus, Aspergillus fumigatus ATCC MYA-4609]; dimethylallyl diphosphate + cyclo-(L-Trp-D-Pro) -> diphosphate + cyclo-(2-dimethylallyl-L-Trp-D-Pro) [Aspergillus fumigatus, Aspergillus fumigatus ATCC MYA-4609]; dimethylallyl diphosphate + cyclo-(L-Trp-L-Pro) -> diphosphate + cyclo-(2-dimethylallyl-Trp-L-Pro) [Aspergillus fumigatus]
KM: 0.057 mM for cyclo-(L-Trp-L-Pro) (wild-type, pH 7.5, 37°C) [Aspergillus fumigatus]; 0.083 mM for cyclo-(L-Trp-D-Pro) (mutant Y205L, pH 7.5, 37°C) [Aspergillus fumigatus]; 0.11 mM for cyclo-(L-Trp-L-Pro) (mutant Y205N, pH 7.5, 37°C) [Aspergillus fumigatus]; 0.19 mM for cyclo-(L-Trp-L-Pro) (mutant Y205L, pH 7.5, 37°C) [Aspergillus fumigatus]; 0.28 mM for cyclo-(D-Trp-D-Pro) (mutant Y205L, pH 7.5, 37°C) [Aspergillus fumigatus]; 0.32 mM for cyclo-(D-Trp-D-Pro) (mutant Y205N, pH 7.5, 37°C) [Aspergillus fumigatus]; 0.4 mM for cyclo-(D-Trp-L-Pro) (mutant Y205N, pH 7.5, 37°C) [Aspergillus fumigatus]; 0.46 mM for cyclo-(D-Trp-L-Pro) (mutant Y205L, pH 7.5, 37°C) [Aspergillus fumigatus]; 0.62 mM for cyclo-(L-Trp-D-Pro) (mutant Y205N, pH 7.5, 37°C) [Aspergillus fumigatus]
kcat: 0.18 s-1 for cyclo-(L-Trp-D-Pro) (mutant Y205L, pH 7.5, 37°C) [Aspergillus fumigatus]; 0.21 s-1 for cyclo-(D-Trp-L-Pro) (mutant Y205N, pH 7.5, 37°C) [Aspergillus fumigatus]; 0.25 s-1 for cyclo-(D-Trp-D-Pro) (mutant Y205N, pH 7.5, 37°C) [Aspergillus fumigatus]; 0.32 s-1 for cyclo-(L-Trp-D-Pro) (mutant Y205N, pH 7.5, 37°C) [Aspergillus fumigatus]; 0.41 s-1 for cyclo-(D-Trp-L-Pro) (mutant Y205L, pH 7.5, 37°C) [Aspergillus fumigatus]; 1.36 s-1 for cyclo-(L-Trp-L-Pro) (mutant Y205N, pH 7.5, 37°C) [Aspergillus fumigatus]; 1.39 s-1 for cyclo-(D-Trp-D-Pro) (mutant Y205L, pH 7.5, 37°C) [Aspergillus fumigatus]; 4.26 s-1 for cyclo-(L-Trp-L-Pro) (mutant Y205L, pH 7.5, 37°C) [Aspergillus fumigatus]; 8.9 s-1 for cyclo-(L-Trp-L-Pro) (wild-type, pH 7.5, 37°C) [Aspergillus fumigatus]
kcat/KM: 0.52 mM-1 s-1 for cyclo-(L-Trp-D-Pro) (mutant Y205N, pH 7.5, 37°C) [Aspergillus fumigatus]; 0.53 mM-1 s-1 for cyclo-(D-Trp-L-Pro) (mutant Y205N, pH 7.5, 37°C) [Aspergillus fumigatus]; 0.78 mM-1 s-1 for cyclo-(D-Trp-D-Pro) (mutant Y205N, pH 7.5, 37°C) [Aspergillus fumigatus]; 0.89 mM-1 s-1 for cyclo-(D-Trp-L-Pro) (mutant Y205L, pH 7.5, 37°C) [Aspergillus fumigatus]; 2.2 mM-1 s-1 for cyclo-(L-Trp-D-Pro) (mutant Y205L, pH 7.5, 37°C) [Aspergillus fumigatus]; 4.9 mM-1 s-1 for cyclo-(D-Trp-D-Pro) (mutant Y205L, pH 7.5, 37°C) [Aspergillus fumigatus]; 12 mM-1 s-1 for cyclo-(L-Trp-L-Pro) (mutant Y205N, pH 7.5, 37°C) [Aspergillus fumigatus]; 22 mM-1 s-1 for cyclo-(L-Trp-L-Pro) (mutant Y205L, pH 7.5, 37°C) [Aspergillus fumigatus]; 156 mM-1 s-1 for cyclo-(L-Trp-L-Pro) (wild-type, pH 7.5, 37°C) [Aspergillus fumigatus]
Variants: Y205A (mutant produces 70.3% C3-regularly prenylated product) [Aspergillus fumigatus]; Y205C (mutant produces 39.5% C3-regularly prenylated product) [Aspergillus fumigatus]; Y205D (mutant produces 55.8% C3-regularly prenylated product and 3.6% C3-reversely prenylated product) [Aspergillus fumigatus]; Y205E (mutant produces 57.6% C3-regularly prenylated product and 3% C3-reversely prenylated product) [Aspergillus fumigatus]; Y205F (mutant produces 0.04% C3-regularly prenylated product) [Aspergillus fumigatus]; Y205G (mutant produces 92% C3-regularly prenylated product and 12.2% C3-reversely prenylated product) [Aspergillus fumigatus]; Y205H (mutant produces 60.7% C3-regularly prenylated product) [Aspergillus fumigatus]; Y205I (mutant produces 39.5% C3-regularly prenylated product) [Aspergillus fumigatus]; Y205K (mutant produces 110% C3-regularly prenylated product and 1.6% C3-reversely prenylated product) [Aspergillus fumigatus]; Y205L (mutant produces 56.4% C3-regularly prenylated product) [Aspergillus fumigatus]; Y205M (mutant produces 9.8% C3-regularly prenylated product) [Aspergillus fumigatus]; Y205N (mutant produces 70% C3-regularly prenylated product and 2.8% C3-reversely prenylated product) [Aspergillus fumigatus]; Y205P (mutant produces 38.7% C3-regularly prenylated product) [Aspergillus fumigatus]; Y205Q (mutant produces 33.7% C3-regularly prenylated product) [Aspergillus fumigatus]; Y205R (mutant produces 77% C3-regularly prenylated product and 13.2% C3-reversely prenylated product) [Aspergillus fumigatus]; Y205S (mutant produces 50.4% C3-regularly prenylated product and 1.8% C3-reversely prenylated product) [Aspergillus fumigatus]; Y205T (mutant does not produce C3-regularly prenylated product) [Aspergillus fumigatus]; Y205V (mutant produces 33.0% C3-regularly prenylated product) [Aspergillus fumigatus]; Y205W (mutant does not produce C3-regularly prenylated product) [Aspergillus fumigatus]
Cloning: expression in Escherichia coli [Aspergillus fumigatus]

Pan, L.L.; Yang, Y.; Merz, K.M. Origin of product selectivity in a prenyl transfer reaction from the same intermediate: exploration of multiple FtmPT1-catalyzed prenyl transfer pathways (2014), Biochemistry, 53, 6126-6138.
Organisms: Aspergillus fumigatus, Aspergillus fumigatus ATCC MYA-4609
Protein: ftmB (Q4WAW7) [Aspergillus fumigatus, Aspergillus fumigatus ATCC MYA-4609]
Substrates and products: dimethylallyl diphosphate + brevianamide F -> diphosphate + (2S,3aR,8aR)-3a-(2-methylbut-3-en-2-yl)-1,2,3,3a,8,8a-hexahydropyrrolo[2,3-b]indole-2-carboxylic acid (product: product of mutant G115T, no product of wild-type) [Aspergillus fumigatus, Aspergillus fumigatus ATCC MYA-4609]; the C5-C8 and C2-C9 reaction channels have very similar activation parameters for the prenylation step. Hence, the final proton ransfer/cyclization step is the product-determining step, with the deprotonation of the C5-C8 intermediate being nearly without activation (0.5 kcal/mol), while the deprotonation process for the C2-C9 pathway has a substantial barrier (higher than the C5-C8 and C2-C9 intermediate states) of 16.8 kcal/mol, resulting in the exclusive formation of the wild-type product tryprostatin B. The diphosphate anion leaving group is stabilized throughout by Arg113, Lys201, Tyr205, Gln380, Lys294, Tyr450, and nine crystal water molecules in the active site [Aspergillus fumigatus, Aspergillus fumigatus ATCC MYA-4609]
Names used: FtmPT1 [Aspergillus fumigatus]

Couillaud, J.; Rico, J.; Rubini, A.; Hamrouni, T.; Courvoisier-Dezord, E.; Petit, J.; Mariage, A.; Darii, E.; Duquesne, K.; De Berardinis, V.; Iacazio, G. Simplified in vitro and in vivo bioaccess to prenylated compounds (2019), ACS Omega, 4, 7838-7849 .
Organisms: Aspergillus fumigatus
Natural substrates and products: dimethylallyl diphosphate + brevianamide F -> diphosphate + tryprostatin B
Cloning: expressed in Escherichia coli BL21(DE3) cells
Purification: Ni-NTA column chromatography
Names used: FtmPT1; indole prenyltransferase

Zhao, W.; Fan, A.; Tarcz, S.; Zhou, K.; Yin, W.B.; Liu, X.Q.; Li, S.M. Mutation on Gly115 and Tyr205 of the cyclic dipeptide C2-prenyltransferase FtmPT1 increases its catalytic activity toward hydroxynaphthalenes (2017), Appl. Microbiol. Biotechnol., 101, 1989-1998 .
Organisms: Aspergillus fumigatus
Natural substrates and products: brevianamide F + dimethylallyl diphosphate -> diphosphate + tryprostatin B
Substrates and products: 1,6-dihydroxynaphthalene + dimethylallyl diphosphate -> diphosphate + 4-(3-methylbut-2-en-1-yl)naphthalene-1,6-diol (mutants Y205L, Y205M, Y205F, Y205C, Y205I, Y205S, and G115A_Y205C show higher catalytic activities than the non-mutated FtmPT1); 1,7-dihydroxynaphthalene + dimethylallyl diphosphate -> diphosphate + 4-(3-methylbut-2-en-1-yl)naphthalene-1,7-diol (mutants Y205L, Y205M, Y205F, Y205C, Y205I, Y205S, and G115A_Y205C show higher catalytic activities than the non-mutated FtmPT1); 1-amino-7-hydroxynaphthalene + dimethylallyl diphosphate -> diphosphate + 8-amino-7-(3-methylbut-2-en-1-yl)naphthalen-2-ol (mutants Y205L, Y205M, Y205F, Y205C, Y205I, Y205S, and G115A_Y205C show higher catalytic activities than the non-mutated FtmPT1); 1-naphthol + dimethylallyl diphosphate -> diphosphate + 4-(3-methylbut-2-en-1-yl)naphthalen-1-ol (mutants Y205L, Y205M, Y205F, Y205C, Y205I, Y205S, and G115A_Y205C show higher catalytic activities than the non-mutated FtmPT1); 2,3-dihydroxynaphthalene + dimethylallyl diphosphate -> diphosphate + ? (mutants Y205L, Y205M, Y205F, Y205C, Y205I, Y205S, and G115A_Y205C show higher catalytic activities than the non-mutated FtmPT1); 2-naphthol + dimethylallyl diphosphate -> diphosphate + ? (mutants Y205L, Y205M, Y205F, Y205C, Y205I, Y205S, and G115A_Y205C show higher catalytic activities than the non-mutated FtmPT1)
Function: metabolism (the enzyme is involved in the biosynthesis of a number of biologically active natural products including tryprostatins, spirotryprostatins, verruculogen, and fumitremorgins)
Variants: G115A (significantly increased acceptance of 1-naphthol and other hydroxynaphthalenes by the mutant enzyme); G115A/Y205C (significantly increased acceptance of 1-naphthol and other hydroxynaphthalenes by the mutant enzyme); Y205C (significantly increased acceptance of 1-naphthol and other hydroxynaphthalenes by the mutant enzyme); Y205F (significantly increased acceptance of 1-naphthol and other hydroxynaphthalenes by the mutant enzyme); Y205I (significantly increased acceptance of 1-naphthol and other hydroxynaphthalenes by the mutant enzyme); Y205L (significantly increased acceptance of 1-naphthol and other hydroxynaphthalenes by the mutant enzyme); Y205M (significantly increased acceptance of 1-naphthol and other hydroxynaphthalenes by the mutant enzyme); Y205S (significantly increased acceptance of 1-naphthol and other hydroxynaphthalenes by the mutant enzyme)
Cloning: expression in Escherichia coli
Names used: cyclic dipeptide C2-prenyltransferase FtmPT1